A drug

Properties:
- Formula: C6452H9966N1714O2012S40
- Exact mass: 144929.9042
- Mol weight: 145019.11
- Type: Peptide Monoclonal antibody
- Sequence: (Heavy chain) QVQLQESGPG LVKPSETLSL TCAVSGYSIT SDYAWNWIRQ PPGKGLEWIG YISYSGSTSY NPSLRSRVTI SRDTSKNQFF LKLSSVTAAD TAVYYCARRQ VGLGFAYWGQ GTLVTVSSAS TKGPSVFPLA PSSKSTSGGT AALGCLVKDY FPEPVTVSWN SGALTSGVHT FPAVLQSSGL YSLSSVVTVP SSSLGTQTYI CNVNHKPSNT KVDKRVEPKS CDKTHTCPPC PAPELLGGPS VFLFPPKPKD TLMISRTPEV TCVVVDVSHE DPEVKFNWYV DGVEVHNAKT KPREEQYNST YRVVSVLTVL HQDWLNGKEY KCKVSNKALP APIEKTISKA KGQPREPQVY TLPPSREEMT KNQVSLTCLV KGFYPSDIAV EWESNGQPEN NYKTTPPVLD SDGSFFLYSK LTVDKSRWQQ GNVFSCSVMH EALHNHYTQK SLSLSPGK (Light chain) DIQMTQSPSS LSASVGDRVT ITCKASQDVS TAVAWYQQKP GKAPKLLIYS ASYRYTGVPS RFSGSGSGTD FTFTISSLQP EDIATYYCQQ HYSTPWTFGQ GTKVEIKRTV AAPSVFIFPP SDEQLKSGTA SVVCLLNNFY PREAKVQWKV DNALQSGNSQ ESVTEQDSKD STYSLSNTLT LSKADYEKHK VYACEVTHQG LSSPVTKSFN RGEC (Disulfide bridge: H22-H96, H145-H201, H221-L214, H227-H'227, H230-H'230, H262-H322, H368-H426, H'22-H'96, H'145-H'201, H'221-L'214, H'262-H'322, H'368-H'426, L23-L88, L134-L194, L'23-L'88, L'134-L'194)

Efficacy:
- Antineoplastic, Immune checkpoint inhibitor, Anti-TIGIT receptor antibody

Targets:
- TIGIT

Pathways of the targets:
- Cell adhesion molecules (hsa04514)

Class:
- Antineoplastic
- DG02938  Immune checkpoint inhibitor

The drug described above: Etigilimab (USAN/INN)
KEGG drug D11593

Classification:
- Drug groups > Antineoplastic > DG02938  Immune checkpoint inhibitor
- Target-based classification of drugs > Cell surface molecules and ligands > Other cell surface molecules > Immune checkpoints > TIGIT

Comment:
- Treatment of cancer

Cross-references:
- CAS: 2044984-83-8
- PubChem: 405226460
